Alpha-synuclein signaling
Signed pathway graph from NCI-PID. Organism: Homo sapiens.

DA related ROS promotes (+) degradation (process); neuron apoptosis (process)
PARK2 activates or gives rise to (+) SNCA; SNCAIP
response to stress activates or gives rise to (+) KLK6
KLK6 activates or gives rise to (+) SNCA
CSNK2A1 activates or gives rise to (+) SNCA
Calpain-1 activates or gives rise to (+) SNCA
Caveolin-1 promotes (+) positive regulation of gene-specific transcription (process)
ERK1-2 promotes (+) negative regulation of transcription (process)
GRK5 activates or gives rise to (+) SNCA
MAOB promotes (+) degradation (process)
PI-4-5-P2 activates or gives rise to (+) IP3
PTK2B activates or gives rise to (+) Src Family Kinases-active
SYK activates or gives rise to (+) SNCA
Src Family Kinases activates or gives rise to (+) Src Family Kinases-active
Src Family Kinases-active activates or gives rise to (+) SNCA
UBE2L3 activates or gives rise to (+) SNCA
UCHL1 activates or gives rise to (+) SNCA; SNCA
26S Proteasome activates or gives rise to (+) SNCA
26S Proteasome promotes (+) degradation (process); cell death (process)
26S Proteasome suppresses (-) proteasomal ubiquitin-dependent protein catabolic process (process)
SNCA is released or formed from Calpain-1, Alpha-Synuclein (Fibrillar inclusion bodies)
SNCA activates or gives rise to (+) PPP2R5D; SNCA
SNCA promotes (+) degradation (process)
LEWY BODY is a complex of response to stress, Lipids, SNCAIP, Alpha-Synucelin (Fibrillar inclusion bodies), SNCA
LEWY BODY activates or gives rise to (+) 26S Proteasome
Alpha-Synuclein/PLD1 is a complex of PLD1, SNCA
PPP2R5D activates or gives rise to (+) TH
Alpha-Synuclein/alpha-Tubulin/beta-Tubulin is a complex of alpha-Tubulin/beta-Tubulin, SNCA
BAD/PKC delta/Alpha-Synuclein is a complex of PKC delta, BAD, SNCA
BAD/PKC delta/Alpha-Synuclein suppresses (-) neuron apoptosis (process)
Alpha-Synuclein/PLC beta 2 is a complex of PLCB2, SNCA
Alpha-Synuclein/PLC beta 2 activates or gives rise to (+) IP3
Alpha-Synuclein/DAT is a complex of Colchicine, SLC6A3, SNCA
Alpha-Synuclein/DAT activates or gives rise to (+) Dopamine
Dopamine promotes (+) degradation (process)
Alpha-Synuclein/DJ1 is a complex of SNCA, PARK7
Alpha-Synuclein/DJ1 activates or gives rise to (+) Alpha-Synuclein/DJ1 (aggregates)
Alpha-Synuclein/Torsin A is a complex of TOR1A, SNCA
Alpha-Synuclein/HSP70-1/CHIP is a complex of STUB1, HSP70-1, SNCA
Alpha-Synuclein/HSP70-1/CHIP promotes (+) degradation (process)
Alpha-Synuclein (Aggregates) is a complex of Alpha-Synuclein/HSP70-1/CHIP, Alpha-Synuclein/Torsin A, Eosine, FK506, FKBP1A, SNCA
Alpha-Synuclein (Aggregates) activates or gives rise to (+) Alpha-Synuclein (Fibrillar inclusion bodies); PKC; PLD2
Alpha-Synuclein (Aggregates) promotes (+) negative regulation of transcription (process); positive regulation of gene-specific transcription (process); protein targeting to lysosome (process)
Alpha-Synuclein/PLD2 is a complex of PLD2, SNCA

Genes (23): BAD, CSNK2A1, FKBP1A, GRK5, KLK6, MAOB, PARK7, PLCB2, PLD1, PLD2, PPP2R5D, PRKN, PRRT2, PTK2B, SLC6A3, SNCA, SNCAIP, STUB1, SYK, TH, TOR1A, UBE2L3, UCHL1